Target: CKAP2
Organism: Homo sapiens
Identifier: Q8WWK9
Protein name: Cytoskeleton-associated protein 2

Regulation collected from pathway and interaction resources:
CDK1 (Cyclin-dependent kinase 1) activates CKAP2 [ELM, PhosphoSite, SIGNOR, iPTMnet, phosphoELM; PMID 19369249, 19641375]
AURKB (Aurora kinase B) activates CKAP2 [PhosphoSite, RLIMS-P, SIGNOR, iPTMnet; PMID 20458174]
CCNB1+CDK1 complex activates CKAP2 [SIGNOR; PMID 19369249]
Phosphorylation at Thr39 by AURKB [PhosphoSite]
Phosphorylation at Thr623 by CDK1 [PhosphoSite, RLIMS-P, SIGNOR, phosphoELM; PMID 19369249]; CCNB1 [PhosphoSite, RLIMS-P, SIGNOR, phosphoELM; PMID 19369249]
Phosphorylation at Ser628 by AURKB [PhosphoSite, RLIMS-P, SIGNOR; PMID 20458174]

Intercellular roles and location: intracellular